Organism: Mus musculus

Receptors in cell-cell communication lists:
- Fzd2 (Frizzled-2): listed by Baccin 2020, Cain 2020, CellTalkDB, ConnectomeDB2025, LIANA mouse consensus, OmniPath ligrecextra, Skelly 2018, Yuzwa 2016; inferred from the human pair; inhibition; secreted ligand; curators' verdict: incorrect; PMID 16172602, 6172602
- Fzd6 (Frizzled-6): listed by Baccin 2020, Cain 2020, LIANA mouse consensus, OmniPath ligrecextra, Skelly 2018; inhibition; secreted ligand; curators' verdict: correct; PMID 10347172
- Q8BQD1: listed by OmniPath ligrecextra; inhibition
- Wnt1 (Proto-oncogene Wnt-1): listed by OmniPath ligrecextra; stimulation; PMID 10347172, 10523516, 21071413, 23331499, 18988627
- Wnt10a (Protein Wnt-10a): listed by OmniPath ligrecextra; inhibition
- Wnt10b (Protein Wnt-10b): listed by OmniPath ligrecextra; inhibition
- Wnt16 (Protein Wnt-16): listed by OmniPath ligrecextra; inhibition
- Wnt2 (Protein Wnt-2): listed by OmniPath ligrecextra; inhibition; PMID 10347172
- Wnt2b (Protein Wnt-2b): listed by OmniPath ligrecextra; inhibition
- Wnt3 (Proto-oncogene Wnt-3): listed by OmniPath ligrecextra; inhibition
- Wnt3a (Protein Wnt-3a): listed by OmniPath ligrecextra; inhibition; PMID 17462603
- Wnt4 (Protein Wnt-4): listed by OmniPath ligrecextra; inhibition; PMID 11287180, 23331499, 18988627
- Wnt6 (Protein Wnt-6): listed by OmniPath ligrecextra; inhibition
- Wnt7a (Protein Wnt-7a): listed by OmniPath ligrecextra; inhibition
- Wnt7b (Protein Wnt-7b): listed by OmniPath ligrecextra; inhibition
- Wnt8a (Protein Wnt-8a): listed by OmniPath ligrecextra; inhibition
- Wnt9a (Protein Wnt-9a): listed by OmniPath ligrecextra; inhibition
- Wnt9b (Protein Wnt-9b): listed by OmniPath ligrecextra; inhibition

Ligand: Sfrp1
Protein name: Secreted frizzled-related protein 1